Organism: Homo sapiens
Location: Membrane; Multi-pass membrane protein
General function: Involved in sodium:dicarboxylate symporter activity
Specific function: Transports L-glutamate and also L- and D-aspartate. Essential for terminating the postsynaptic action of glutamate by rapidly removing released glutamate from the synaptic cleft. Acts as a symport by cotransporting sodium
Domains: SDF (PF00375)

Associated metabolites:
Sodium; L-Glutamic acid (PMID 16718509, 16959378, 17088867, 16855093)

Gene Ontology:
Component: membrane; cell part
Function: dicarboxylic acid transmembrane transporter activity; sodium:dicarboxylate symporter activity; carboxylic acid transmembrane transporter activity; organic acid transmembrane transporter activity; transporter activity; substrate-specific transmembrane transporter activity; transmembrane transporter activity
Process: dicarboxylic acid transport; carboxylic acid transport; organic acid transport; establishment of localization; transport

References:
PMID 15489334, PMID 16554811, PMID 15822905, PMID 7521911, PMID 8172925, PMID 7522567, PMID 9463476, PMID 12950454, PMID 15265858

Protein: Excitatory amino acid transporter 2 (gene SLC1A2, UniProt P43004, HMDBP03147, locus 11p13-p12); also called Glutamate/aspartate transporter II, Sodium-dependent glutamate/aspartate transporter 2, Solute carrier family 1 member 2